# cytochrome c-type biogenesis protein (cycH, PA1483)

Organism: Pseudomonas aeruginosa PAO1
Location: Unknown
Specific function: protein binding

## Gene Ontology
Function: protein binding